MNXR197662: reaction in the MetaNetX namespace

Reaction: 2-methylpropanoate (MNXM1137660) + 2-oxopent-4-enoate (MNXM1364411) + H(+) (MNXM1) = 7-Methyl-2-hydroxy-6-oxoocta-2,4-dienoate (MNXM1371580) + H2O (WATER)
Mass and charge balanced.

The same reaction in each source database:
- ModelSEED rxn44939: H2O + 2-Hydroxy-6-oxo-7-methylocta-2,4-dienoate = H+ + Isobutyrate + (2Z)-2-hydroxypenta-2,4-dienoate
